Organism: Mus musculus
Source: miRTarBase
Content: experimentally tested microRNA to target interactions; genes are those of the organism named

Repressed targets with strong evidence (1):
- Atg4d (autophagy related 4D, cysteine peptidase): Western blotting, RNA-seq, Immunofluorescence (site GTGCAGCTGCCATGTCTGTCACA); PMID 38167306

Weak evidence from HITS-CLIP, PMID 21258322 (2):
Atm, Zfp932

Weak evidence from HITS-CLIP, PMID 23142080 (6):
Zfhx3 Nceh1 Ago4 Plekhf2 Acsm2 Rnf170

Weak evidence from HITS-CLIP, PMID 23597149 (7):
Ncan, Pdxk, Pigr, Nectin4, Camk1d, Vps33b, Slc1a2

Weak evidence from HITS-CLIP, PMID 25083871 (3):
- Cd1d1 (CD1d1 antigen)
- Gnb4 (guanine nucleotide binding protein (G protein), beta 4)
- Tmem106a (transmembrane protein 106A)

microRNA: mmu-miR-542-3p
